slc17a8 (ZFIN:ZDB-GENE-060503-416)
GO-CAM causal activity model. Organism: Danio rerio.

Annotated activities:
- slc17a8 acts causally upstream of or within equilibrioception [mutant phenotype: PMID 18305245]
- slc17a8 acts causally upstream of or within regulation of synapse structure or activity [mutant phenotype: PMID 18305245]
- slc17a8 acts causally upstream of or within vestibular reflex [mutant phenotype: PMID 18305245]